Relations of Homo sapiens RRM2 in Recon X, through Pathway Commons
Pathway Commons derived these pairs by rule from the database's reactions. Any PMIDs belong to those reactions, and may not test the pair.

RRM2 catalyses a step that follows the step catalysed by A4GALT [PMID 10747952, 10748143, 11896312, 14729598, 16376858]; ABCD1 [PMID 15907797, 17530838, 18286258]; ACOT6 [PMID 9153233, 10092594, 10578051, 15907797, 16103133, 16940157 and 2 more]; ACSL1 [PMID 15907797, 17530838, 18286258]; ACSL3 [PMID 15907797, 17530838, 18286258]; ACSL5 [PMID 15907797, 17530838, 18286258]; AK1 [PMID 14729598, 16376858]; AK5 [PMID 9434148, 10215863, 14729598, 16376858]; AK7 [PMID 14729598, 16376858]; ALAS1 [PMID 2263504, 7592562]; ALAS2 [PMID 2263504, 7592562]; ALDH5A1 [PMID 4276999, 11945275, 14729598]; ALG5 [PMID 8280060, 10359825, 14729598, 16376858]; ATP1A1 [PMID 1324004, 2206910, 8833915, 9159180, 10456317, 12719981 and 5 more]; ATP1A2 [PMID 1324004, 2206910, 8833915, 9159180, 10456317, 12719981 and 5 more]; ATP1A3 [PMID 1324004, 2206910, 8833915, 9159180, 10456317, 12719981 and 5 more]; ATP1A4 [PMID 1324004, 2206910, 8833915, 9159180, 10456317, 12719981 and 5 more]; ATP1B1 [PMID 1324004, 2206910, 8833915, 9159180, 10456317, 12719981 and 5 more]; ATP1B2 [PMID 1324004, 2206910, 8833915, 9159180, 10456317, 12719981 and 5 more]; ATP1B3 [PMID 1324004, 2206910, 8833915, 9159180, 10456317, 12719981 and 5 more]; ATP1B4 [PMID 1324004, 2206910, 8833915, 9159180, 10456317, 12719981 and 5 more]; ATP6V0A1 [PMID 10224039, 12628346, 14729598]; ATP6V0A2 [PMID 10224039, 12628346, 14729598]; ATP6V0A4 [PMID 10224039, 12628346, 14729598]; ATP6V0B [PMID 10224039, 12628346, 14729598].
RRM2 catalyses a step that follows the step catalysed by ATP6V0C [PMID 10224039, 12628346, 14729598]; ATP6V0D1 [PMID 10224039, 12628346, 14729598]; ATP6V0D2 [PMID 10224039, 12628346, 14729598]; ATP6V0E1 [PMID 10224039, 12628346, 14729598]; ATP6V1A [PMID 10224039, 12628346, 14729598]; ATP6V1B1 [PMID 10224039, 12628346, 14729598]; ATP6V1B2 [PMID 10224039, 12628346, 14729598]; ATP6V1C1 [PMID 10224039, 12628346, 14729598]; ATP6V1C2 [PMID 10224039, 12628346, 14729598]; ATP6V1D [PMID 10224039, 12628346, 14729598]; ATP6V1E1 [PMID 10224039, 12628346, 14729598]; ATP6V1E2 [PMID 10224039, 12628346, 14729598]; ATP6V1F [PMID 10224039, 12628346, 14729598]; ATP6V1G1 [PMID 10224039, 12628346, 14729598]; ATP6V1G2 [PMID 10224039, 12628346, 14729598]; ATP6V1G3 [PMID 10224039, 12628346, 14729598]; ATP6V1H [PMID 10224039, 12628346, 14729598]; BAAT [PMID 9153233, 10092594, 10578051, 15907797, 16103133, 16940157 and 2 more]; CMPK1 [PMID 10462544, 11912132, 14729598, 16376858]; DHFR [PMID 1631094, 6504041, 6882460, 15153070]; DPM2 [PMID 7680492, 8193350, 8407896, 8806613, 9325057, 9463366 and 6 more]; ENTPD1 [PMID 7592562]; ENTPD3 [PMID 7592562]; ENTPD8 [PMID 7592562]; FASN [PMID 2669958, 11756679, 15507492, 15907797, 17530838, 18286258].
RRM2 catalyses a step that follows the step catalysed by GCAT [PMID 2263504, 7592562]; GNE [PMID 10330343, 10431835, 14729598, 16376858]; GSR [PMID 2500149, 6841358, 7294831, 8143727, 15907797, 17530838 and 1 more]; GUK1 [PMID 8663313, 14729598, 16376858]; GYG1 [PMID 8602861, 9857012, 14729598, 15238248]; GYG2 [PMID 8602861, 9857012, 14729598, 15238248]; GYS1 [PMID 8602861, 9857012, 14729598, 15238248]; GYS2 [PMID 8602861, 9857012, 14729598, 15238248]; HAS2 [PMID 8651928, 8798477, 8798544, 9083017, 12512858, 14729598 and 1 more]; HAS3 [PMID 8651928, 8798477, 8798544, 9083017, 12512858, 14729598 and 1 more]; KIAA0319 [PMID 4276999, 11945275, 14729598]; LPO [PMID 1324004, 2206910, 10753880, 12719981, 15166008, 16956961 and 2 more]; NADK [PMID 11594753, 14729598, 16376858]; NME1 [PMID 9924799, 14729598, 16376858]; NME2 [PMID 9924799, 14729598, 16376858]; NME3 [PMID 14729598, 16376858]; NME6 [PMID 14729598, 16376858]; PIGA [PMID 7680492, 8193350, 8407896, 8806613, 9325057, 9463366 and 7 more]; PIGC [PMID 7680492, 8193350, 8407896, 8806613, 9325057, 9463366 and 7 more]; PIGH [PMID 7680492, 8193350, 8407896, 8806613, 9325057, 9463366 and 7 more]; PIGP [PMID 7680492, 8193350, 8407896, 8806613, 9325057, 9463366 and 7 more]; PIGQ [PMID 7680492, 8193350, 8407896, 8806613, 9325057, 9463366 and 7 more]; SCD [PMID 14967823, 15907797, 17530838, 18286258]; SGPL1 [PMID 1459, 8132483, 14598172, 14729598, 18406340]; SI [PMID 11945275, 14729598].
RRM2 catalyses a step that follows the step catalysed by SLC11A2 [PMID 11076394, 11076396, 14579113, 14722772]; SLC12A1 [PMID 1324004, 2206910, 7629105, 8640224, 10617769, 12657561 and 7 more]; SLC12A4 [PMID 1324004, 2206910, 8663127, 10187864, 10347194, 10600773 and 8 more]; SLC12A5 [PMID 1324004, 2206910, 8663127, 10187864, 10347194, 10600773 and 8 more]; SLC12A6 [PMID 1324004, 2206910, 8663127, 10187864, 10347194, 10600773 and 8 more]; SLC12A7 [PMID 1324004, 2206910, 8663127, 10187864, 10347194, 10600773 and 8 more]; SLC13A1 [PMID 1324004, 2206910, 10811962, 11161786, 12719981, 14722772 and 4 more]; SLC13A2 [PMID 1324004, 2206910, 8946005, 8967342, 12177002, 12445824 and 6 more]; SLC13A3 [PMID 1324004, 2206910, 10099705, 10794676, 11076394, 11076396 and 7 more]; SLC13A4 [PMID 1324004, 2206910, 10535998, 12719981, 14722772, 15166008 and 4 more]; SLC13A5 [PMID 1324004, 2206910, 8946005, 8967342, 12177002, 12445824 and 6 more]; SLC17A1 [PMID 1324004, 2206910, 8815811, 12719981, 12750889, 12759754 and 6 more]; SLC17A2 [PMID 1324004, 2206910, 8815811, 12719981, 12750889, 12759754 and 6 more]; SLC17A3 [PMID 1324004, 2206910, 8815811, 12719981, 12750889, 12759754 and 6 more]; SLC17A4 [PMID 1324004, 2206910, 8815811, 12719981, 12750889, 12759754 and 6 more]; SLC19A1 [PMID 1631094, 6882460, 11375437, 14770311, 15153070]; SLC20A1 [PMID 1324004, 2206910, 8815811, 12719981, 12750889, 12759754 and 6 more]; SLC23A1 [PMID 1324004, 2206910, 10471399, 10556483, 10556521, 10631088 and 7 more]; SLC24A2 [PMID 1324004, 2206910, 9478004, 10484410, 10662833, 11294880 and 8 more]; SLC24A3 [PMID 1324004, 2206910, 9478004, 10484410, 10662833, 11294880 and 8 more]; SLC26A1 [PMID 12759755, 14722772]; SLC26A11 [PMID 12759755, 14722772]; SLC26A2 [PMID 12759755, 14722772]; SLC26A3 [PMID 12759755, 14722772]; SLC26A7 [PMID 12759755, 14722772].
RRM2 catalyses a step that follows the step catalysed by SLC26A9 [PMID 12759755, 14722772]; SLC27A2 [PMID 1324004, 2206910, 10479480, 12719981, 12856180, 14722772 and 5 more]; SLC27A3 [PMID 1324004, 2206910, 9878842, 12719981, 12856180, 14722772 and 5 more]; SLC27A4 [PMID 9, 2009, 1324004, 2206910, 9878842, 10518211 and 12 more]; SLC27A5 [PMID 1324004, 2206910, 10479480, 12719981, 12856180, 14722772 and 5 more]; SLC34A2 [PMID 1324004, 2206910, 8815811, 12719981, 12750889, 12759754 and 6 more]; SLC34A3 [PMID 1324004, 2206910, 8815811, 12719981, 12750889, 12759754 and 6 more]; SLC38A3 [PMID 1324004, 2206910, 10823827, 12719981, 12845534, 14722772 and 4 more]; SLC38A5 [PMID 1324004, 2206910, 10823827, 12719981, 12845534, 14722772 and 4 more]; SLC46A1 [PMID 1631094, 6882460, 15153070]; SLC4A1 [PMID 1324004, 2206910, 11302728, 12027221, 12719981, 14722772 and 4 more]; SLC4A10 [PMID 1324004, 2206910, 12719981, 14722772, 15166008, 16956961 and 2 more]; SLC4A2 [PMID 1324004, 2206910, 11302728, 12027221, 12719981, 14722772 and 4 more]; SLC4A7 [PMID 1324004, 2206910, 10993873, 11875267, 12719981, 14722772 and 4 more]; SLC4A8 [PMID 1324004, 2206910, 12719981, 14722772, 15166008, 16956961 and 2 more]; SLC4A9 [PMID 1324004, 2206910, 11302728, 12027221, 12719981, 14722772 and 4 more]; SLC5A1 [PMID 1324004, 1372904, 2206910, 2490366, 7537337, 7789985 and 16 more]; SLC5A10 [PMID 1324004, 1372904, 1415574, 2206910, 7537337, 7789985 and 11 more]; SLC5A11 [PMID 1324004, 1372904, 2206910, 7537337, 7789985, 12039040 and 9 more]; SLC5A12 [PMID 1324004, 1372904, 1415574, 2206910, 7537337, 7789985 and 11 more]; SLC5A2 [PMID 1324004, 1372904, 1415574, 2206910, 7537337, 7789985 and 11 more]; SLC5A3 [PMID 1324004, 1372904, 1415574, 2206910, 2490366, 7537337 and 22 more]; SLC5A5 [PMID 1324004, 1372904, 2206910, 2490366, 7537337, 7789985 and 16 more]; SLC5A7 [PMID 1324004, 2206910, 11027560, 11068039, 12675135, 12719981 and 5 more]; SLC5A9 [PMID 1324004, 1372904, 1415574, 2206910, 7537337, 7789985 and 12 more].
RRM2 catalyses a step that follows the step catalysed by SLC6A1 [PMID 1324004, 2206910, 12719981, 14722772, 15166008, 16956961 and 2 more]; SLC6A11 [PMID 1324004, 2206910, 12719981, 14722772, 15166008, 16956961 and 2 more]; SLC6A12 [PMID 1324004, 2206910, 12719981, 14722772, 15166008, 16956961 and 2 more]; SLC6A13 [PMID 1324004, 2206910, 12719981, 14722772, 15166008, 16956961 and 2 more]; SLC6A2 [PMID 1324004, 2206910, 12719981, 14722772, 15166008, 16956961 and 2 more]; SLC6A3 [PMID 1324004, 2206910, 12719981, 14722772, 15166008, 16956961 and 2 more]; SLC6A4 [PMID 1324004, 2206910, 12719981, 14722772, 15166008, 16956961 and 2 more]; SLC6A5 [PMID 1324004, 2206910, 12719981, 14722772, 15166008, 16956961 and 2 more]; SLC6A6 [PMID 1324004, 2206910, 12719981, 14722772, 15166008, 16956961 and 2 more]; SLC6A7 [PMID 1324004, 2206910, 12719981, 14722772, 15166008, 16956961 and 2 more]; SLC6A8 [PMID 1324004, 2206910, 12719981, 14722772, 15166008, 16956961 and 2 more]; SLC7A9 [PMID 1324004, 2206910, 11076394, 11076396, 12719981, 12811560 and 6 more]; SLC8A2 [PMID 1324004, 2206910, 2484986, 12406570, 12719981, 14722772 and 4 more]; SLC9A1 [PMID 1324004, 2206910, 2536298, 2581505, 7631746, 7759094 and 11 more]; SLC9A2 [PMID 1324004, 2206910, 2536298, 2581505, 7631746, 7759094 and 11 more]; SLC9A3 [PMID 1324004, 2206910, 2536298, 2581505, 7631746, 7759094 and 11 more]; SLC9A4 [PMID 1324004, 2206910, 2536298, 2581505, 7631746, 7759094 and 11 more]; SLCO1A2 [PMID 8787677, 9007731, 9334206, 12507753, 14722772]; SLCO1B1 [PMID 9007731, 9334206, 10358072, 12507753, 14722772]; SLCO1C1 [PMID 9007731, 9334206, 12507753, 14722772]; SLCO2A1 [PMID 8787677, 9334206, 12507753, 14722772]; SLCO2B1 [PMID 9007731, 9334206, 12507753, 14722772]; SLCO3A1 [PMID 8787677, 9007731, 9334206, 12507753, 14722772]; SLCO4A1 [PMID 8787677, 9007731, 9334206, 12507753, 14722772]; TCIRG1 [PMID 10224039, 12628346, 14729598].
RRM2 catalyses a step that follows the step catalysed by TYMS [PMID 1631094, 2243092, 6882460, 14967037, 15153070]; UGT1A1 [PMID 1339448, 2229315, 2627761, 3090812, 3988241, 7263841 and 12 more].
RRM2 catalyses a step that precedes the step catalysed by ABCD1 [PMID 15907797, 17530838, 18286258]; ACACA [PMID 14722772]; ACACB [PMID 14722772]; ACAD8 [PMID 11768308, 14729598]; ACAD9 [PMID 11768308, 14729598]; ACADL [PMID 11768308, 14729598]; ACADM [PMID 11768308, 14729598]; ACADVL [PMID 11768308, 14729598]; ACOT6 [PMID 9153233, 10092594, 10578051, 15907797, 16103133, 16940157 and 2 more]; ACOX1 [PMID 11768308, 14729598]; ACOX3 [PMID 11768308, 14729598]; ACP2 [PMID 1324004, 2206910, 3741411, 6884990, 10884298, 12239217 and 7 more]; ACP3 [PMID 1324004, 2206910, 3741411, 6884990, 10884298, 12239217 and 7 more]; ACP5 [PMID 1324004, 2206910, 3741411, 6884990, 10884298, 12239217 and 7 more]; ACP6 [PMID 1324004, 2206910, 3741411, 6884990, 10884298, 12239217 and 7 more]; AK5 [PMID 10215863, 14729598]; ALPG [PMID 1324004, 2206910, 3741411, 6884990, 10884298, 12239217 and 7 more]; ALPI [PMID 1324004, 2206910, 3741411, 6884990, 10884298, 12239217 and 7 more]; ALPL [PMID 1324004, 2206910, 3741411, 6884990, 10884298, 12239217 and 7 more]; ALPP [PMID 1324004, 2206910, 3741411, 6884990, 10884298, 12239217 and 7 more]; ATP1A1 [PMID 1324004, 2206910, 8833915, 9159180, 10456317, 12719981 and 5 more]; ATP1A2 [PMID 1324004, 2206910, 8833915, 9159180, 10456317, 12719981 and 5 more]; ATP1A3 [PMID 1324004, 2206910, 8833915, 9159180, 10456317, 12719981 and 5 more]; ATP1A4 [PMID 1324004, 2206910, 8833915, 9159180, 10456317, 12719981 and 5 more]; ATP1B1 [PMID 1324004, 2206910, 8833915, 9159180, 10456317, 12719981 and 5 more].
RRM2 catalyses a step that precedes the step catalysed by ATP1B2 [PMID 1324004, 2206910, 8833915, 9159180, 10456317, 12719981 and 5 more]; ATP1B3 [PMID 1324004, 2206910, 8833915, 9159180, 10456317, 12719981 and 5 more]; ATP1B4 [PMID 1324004, 2206910, 8833915, 9159180, 10456317, 12719981 and 5 more]; BAAT [PMID 1324004, 2206910, 9153233, 10092594, 10578051, 10884298 and 11 more]; CA1 [PMID 7574487, 11101628, 11172051, 11676494, 14600151, 14722772]; CA12 [PMID 7574487, 11101628, 11172051, 11676494, 14600151, 14722772]; CA13 [PMID 7574487, 11101628, 11172051, 11676494, 14600151, 14722772]; CA2 [PMID 7574487, 11101628, 11172051, 11676494, 14600151, 14722772]; CA3 [PMID 7574487, 11101628, 11172051, 11676494, 14600151, 14722772]; CA4 [PMID 7574487, 11101628, 11172051, 11676494, 14600151, 14722772]; CA7 [PMID 7574487, 11101628, 11172051, 11676494, 14600151, 14722772]; CA9 [PMID 7574487, 11101628, 11172051, 11676494, 14600151, 14722772]; CAD [PMID 14722772]; CMPK1 [PMID 10462544, 11912132, 14729598]; CPT1A [PMID 1988962, 15907797, 17530838, 18286258]; CPT1B [PMID 1988962, 15907797, 17530838, 18286258]; CPT1C [PMID 1988962, 15907797, 17530838, 18286258]; CPT2 [PMID 1988962, 15907797, 17530838, 18286258]; DHFR [PMID 1631094, 6504041, 6882460, 15153070]; DTYMK [PMID 14729598]; ENTPD1 [PMID 7592562]; ENTPD3 [PMID 7592562]; ENTPD8 [PMID 7592562]; FADS2 [PMID 15907797, 17530838, 18286258]; FPGS [PMID 1631094, 6882460, 10777604, 15153070].
RRM2 catalyses a step that precedes the step catalysed by GSR [PMID 2500149, 6841358, 7294831, 8143727, 15907797, 17530838 and 1 more]; GUK1 [PMID 14729598]; HMGCR [PMID 9923963, 11306702, 14729598]; MTHFD1 [PMID 8218174, 8522195, 12207015, 12764149, 12937168]; MTHFD1L [PMID 8218174, 8522195, 12207015, 12764149, 12937168]; MTHFD2 [PMID 8218174, 8522195, 12207015, 12764149, 12937168]; NME1 [PMID 9924799, 14729598, 16376858]; NME2 [PMID 9924799, 14729598, 16376858]; NME3 [PMID 14729598, 16376858]; NME6 [PMID 14729598, 16376858]; PRDX6 [PMID 1324004, 2206910, 10753880, 12719981, 15166008, 16956961 and 2 more]; SCD [PMID 14967823, 15907797, 17530838, 18286258]; SLC11A2 [PMID 11076394, 11076396, 14579113, 14722772]; SLC12A1 [PMID 1324004, 2206910, 7629105, 8640224, 10617769, 12657561 and 7 more]; SLC12A4 [PMID 1324004, 2206910, 8663127, 10187864, 10347194, 10600773 and 8 more]; SLC12A5 [PMID 1324004, 2206910, 8663127, 10187864, 10347194, 10600773 and 8 more]; SLC12A6 [PMID 1324004, 2206910, 8663127, 10187864, 10347194, 10600773 and 8 more]; SLC12A7 [PMID 1324004, 2206910, 8663127, 10187864, 10347194, 10600773 and 8 more]; SLC13A1 [PMID 1324004, 2206910, 10811962, 11161786, 12719981, 14722772 and 4 more]; SLC13A2 [PMID 1324004, 2206910, 8946005, 8967342, 12177002, 12445824 and 6 more]; SLC13A3 [PMID 1324004, 2206910, 10099705, 10794676, 11076394, 11076396 and 7 more]; SLC13A4 [PMID 1324004, 2206910, 10535998, 12719981, 14722772, 15166008 and 4 more]; SLC13A5 [PMID 1324004, 2206910, 8946005, 8967342, 12177002, 12445824 and 6 more]; SLC17A1 [PMID 1324004, 2206910, 8815811, 12719981, 12750889, 12759754 and 6 more]; SLC17A2 [PMID 1324004, 2206910, 8815811, 12719981, 12750889, 12759754 and 6 more].
RRM2 catalyses a step that precedes the step catalysed by SLC17A3 [PMID 1324004, 2206910, 8815811, 12719981, 12750889, 12759754 and 6 more]; SLC17A4 [PMID 1324004, 2206910, 8815811, 12719981, 12750889, 12759754 and 6 more]; SLC19A1 [PMID 1631094, 6882460, 11375437, 14770311, 15153070]; SLC20A1 [PMID 1324004, 2206910, 8815811, 12719981, 12750889, 12759754 and 6 more]; SLC23A1 [PMID 1324004, 2206910, 10471399, 10556483, 10556521, 10631088 and 7 more]; SLC24A2 [PMID 1324004, 2206910, 9478004, 10484410, 10662833, 11294880 and 8 more]; SLC24A3 [PMID 1324004, 2206910, 9478004, 10484410, 10662833, 11294880 and 8 more]; SLC25A19 [PMID 11226231, 14729598]; SLC26A1 [PMID 12759755, 14722772]; SLC26A11 [PMID 12759755, 14722772]; SLC26A2 [PMID 12759755, 14722772]; SLC26A3 [PMID 12759755, 14722772]; SLC26A7 [PMID 12759755, 14722772]; SLC26A9 [PMID 12759755, 14722772]; SLC27A2 [PMID 1324004, 2206910, 10479480, 12719981, 12856180, 14722772 and 5 more]; SLC27A3 [PMID 1324004, 2206910, 9878842, 12719981, 12856180, 14722772 and 5 more]; SLC27A4 [PMID 1324004, 2206910, 9878842, 12719981, 12856180, 14722772 and 5 more]; SLC27A5 [PMID 1324004, 2206910, 10479480, 12719981, 12856180, 14722772 and 5 more]; SLC34A2 [PMID 1324004, 2206910, 8815811, 12719981, 12750889, 12759754 and 6 more]; SLC34A3 [PMID 1324004, 2206910, 8815811, 12719981, 12750889, 12759754 and 6 more]; SLC38A3 [PMID 1324004, 2206910, 10823827, 12719981, 12845534, 14722772 and 4 more]; SLC38A5 [PMID 1324004, 2206910, 10823827, 12719981, 12845534, 14722772 and 4 more]; SLC4A1 [PMID 1324004, 2206910, 11302728, 12027221, 12719981, 14722772 and 4 more]; SLC4A10 [PMID 1324004, 2206910, 12719981, 14722772, 15166008, 16956961 and 2 more]; SLC4A2 [PMID 1324004, 2206910, 11302728, 12027221, 12719981, 14722772 and 4 more].
RRM2 catalyses a step that precedes the step catalysed by SLC4A7 [PMID 1324004, 2206910, 10993873, 11875267, 12719981, 14722772 and 4 more]; SLC4A8 [PMID 1324004, 2206910, 12719981, 14722772, 15166008, 16956961 and 2 more]; SLC4A9 [PMID 1324004, 2206910, 11302728, 12027221, 12719981, 14722772 and 4 more]; SLC5A1 [PMID 1324004, 1372904, 2206910, 2490366, 7537337, 7789985 and 16 more]; SLC5A10 [PMID 1324004, 1372904, 1415574, 2206910, 7537337, 7789985 and 11 more]; SLC5A11 [PMID 1324004, 1372904, 2206910, 7537337, 7789985, 12039040 and 9 more]; SLC5A12 [PMID 1324004, 1372904, 1415574, 2206910, 7537337, 7789985 and 11 more]; SLC5A2 [PMID 1324004, 1372904, 1415574, 2206910, 7537337, 7789985 and 11 more]; SLC5A3 [PMID 1324004, 1372904, 1415574, 2206910, 2490366, 7537337 and 22 more]; SLC5A5 [PMID 1324004, 1372904, 2206910, 2490366, 7537337, 7789985 and 16 more]; SLC5A7 [PMID 1324004, 2206910, 11027560, 11068039, 12675135, 12719981 and 5 more]; SLC5A9 [PMID 1324004, 1372904, 1415574, 2206910, 7537337, 7789985 and 12 more]; SLC6A1 [PMID 1324004, 2206910, 12719981, 14722772, 15166008, 16956961 and 2 more]; SLC6A11 [PMID 1324004, 2206910, 12719981, 14722772, 15166008, 16956961 and 2 more]; SLC6A12 [PMID 1324004, 2206910, 12719981, 14722772, 15166008, 16956961 and 2 more]; SLC6A13 [PMID 1324004, 2206910, 12719981, 14722772, 15166008, 16956961 and 2 more]; SLC6A2 [PMID 1324004, 2206910, 12719981, 14722772, 15166008, 16956961 and 2 more]; SLC6A3 [PMID 1324004, 2206910, 12719981, 14722772, 15166008, 16956961 and 2 more]; SLC6A4 [PMID 1324004, 2206910, 12719981, 14722772, 15166008, 16956961 and 2 more]; SLC6A5 [PMID 1324004, 2206910, 12719981, 14722772, 15166008, 16956961 and 2 more]; SLC6A6 [PMID 1324004, 2206910, 8010975, 12719981, 14722772, 15166008 and 3 more]; SLC6A7 [PMID 1324004, 2206910, 12719981, 14722772, 15166008, 16956961 and 2 more]; SLC6A8 [PMID 1324004, 2206910, 12719981, 14722772, 15166008, 16956961 and 2 more]; SLC7A9 [PMID 1324004, 2206910, 11076394, 11076396, 12719981, 12811560 and 6 more]; SLC8A2 [PMID 1324004, 2206910, 2484986, 12406570, 12719981, 14722772 and 4 more].
RRM2 catalyses a step that precedes the step catalysed by SLC9A1 [PMID 1324004, 2206910, 2536298, 2581505, 7631746, 7759094 and 11 more]; SLC9A2 [PMID 1324004, 2206910, 2536298, 2581505, 7631746, 7759094 and 11 more]; SLC9A3 [PMID 1324004, 2206910, 2536298, 2581505, 7631746, 7759094 and 11 more]; SLC9A4 [PMID 1324004, 2206910, 2536298, 2581505, 7631746, 7759094 and 11 more]; SLC9A7 [PMID 1324004, 2206910, 11279194, 12719981, 14722772, 15166008 and 4 more]; SLC9A8 [PMID 1324004, 2206910, 11279194, 12719981, 14722772, 15166008 and 4 more]; SLCO1A2 [PMID 8787677, 9007731, 9334206, 12507753, 14722772]; SLCO1B1 [PMID 9007731, 9334206, 10358072, 12507753, 14722772]; SLCO1C1 [PMID 9007731, 9334206, 12507753, 14722772]; SLCO2A1 [PMID 8787677, 9334206, 12507753, 14722772]; SLCO2B1 [PMID 9007731, 9334206, 12507753, 14722772]; SLCO3A1 [PMID 8787677, 9007731, 9334206, 12507753, 14722772]; SLCO4A1 [PMID 8787677, 9007731, 9334206, 12507753, 14722772].
RRM2 controls consumption of (6S)-5-formyltetrahydrofolate(2-) [PMID 8522195, 12207015, 12764149]; 2-amino-3-oxoadipic acid [PMID 7592562]; 5-aminolevulinic acid [PMID 7592562]; ADP [PMID 14729598]; CDP(3-) [PMID 14729598, 16376858]; Folate [PMID 1631094, 6882460, 15153070]; UDP(3-) [PMID 14729598, 16376858]; dihydrofolate(2-) [PMID 1631094, 6882460, 15153070]; ferricytochrome b5 [PMID 15907797, 17530838, 18286258]; ferrocytochrome b5 [PMID 15907797, 17530838, 18286258]; stearoyl-CoA(4-) [PMID 15907797, 17530838, 18286258]; thioredoxin dithiol [PMID 14729598].
RRM2 controls production of (6R)-5,10-methenyltetrahydrofolate [PMID 8522195, 12207015, 12764149]; 2-amino-3-oxoadipic acid [PMID 7592562]; 5-aminolevulinic acid [PMID 7592562]; Folate [PMID 1631094, 6882460, 15153070]; dADP(3-) [PMID 14729598, 16376858]; dCDP(3-) [PMID 14729598, 16376858]; dGDP(3-) [PMID 14729598, 16376858]; dUDP(3-) [PMID 14729598, 16376858]; dihydrofolate(2-) [PMID 1631094, 6882460, 15153070]; ferricytochrome b5 [PMID 15907797, 17530838, 18286258]; ferrocytochrome b5 [PMID 15907797, 17530838, 18286258]; stearoyl-CoA(4-) [PMID 15907797, 17530838, 18286258]; thioredoxin disulfide [PMID 14729598].
RRM2 controls transport of the chemical Sodium [PMID 1324004, 2206910, 12719981, 14722772, 15166008, 16956961 and 2 more]; chloride [PMID 1324004, 2206910, 12719981, 15166008, 16956961, 18195088 and 1 more]; hydrogencarbonate [PMID 14722772]; taurine [PMID 1324004, 2206910, 12719981, 15166008, 16956961, 18195088 and 1 more].
RRM2 is in a complex with RRM1 [PMID 14681455, 18997010, 24600515].